# Trenonacog alfa (USAN/INN)
KEGG drug D10401

[Properties]
Formula: C2580H3960N594O1045S25
Exact mass: 60782.8006
Mol weight: 60820.06
Type: Peptide
Sequence: YNSGKLEEFV QGNLERECME EKCSFEEARE VFENTERTTE FWKQYVDGDQ CESNPCLNGG SCKDDINSYE CWCPFGFEGK NCELDVTCNI KNGRCEQFCK NSADNKVVCS CTEGYRLAEN QKSCEPAVPF PCGRVSVSQT SKLTRAETVF PDVDYVNSTE AETILDNITQ STQSFNDFTR VVGGEDAKPG QFPWQVVLNG KVDAFCGGSI VNEKWIVTAA HCVETGVKIT VVAGEHNIEE TEHTEQKRNV IRIIPHHNYN AAINKYNHDI ALLELDEPLV LNSYVTPICI ADKEYTNIFL KFGSGYVSGW GRVFHKGRSA LVLQYLRVPL VDRATCLRST KFTIYNNMFC AGFHEGGRDS CQGDSGGPHV TEVEGTSFLT GIISWGEECA MKGKYGIYTK VSRYVNWIKE KTKLT (Disulfide bridge: 18-23, 51-62, 56-71, 73-82, 88-99, 95-109, 111-124, 132-289, 206-222, 336-350, 361-389; Modified residue: 7-8-15-17-20-21-26-27-30-33-36-40 4-carboxyGlu; Glycosylation site: Asn-157, Asn-167)

[Efficacy]
Replenisher (coagulation factor)

[Targets]
F9* [HSA_VAR:2158v1]

[Pathways of the targets]
Complement and coagulation cascades (hsa04610)

[Class]
Blood modifier agent
DG02016  Hemostatics
DG02014  Blood coagulation accelerant
DG02013  Blood coagulation factor

[Classification]
Anatomical Therapeutic Chemical (ATC) classification > B BLOOD AND BLOOD FORMING ORGANS > B02 ANTIHEMORRHAGICS > B02B VITAMIN K AND OTHER HEMOSTATICS > B02BD Blood coagulation factors > B02BD04 Coagulation factor IX
Drug groups > Blood modifier agent > DG02016  Hemostatics > DG02014  Blood coagulation accelerant > DG02013  Blood coagulation factor > DG00171  Blood coagulation factor IX
Target-based classification of drugs > Peptidases and inhibitors > Serine peptidases > Chymotrypsin family > F9* [HSA_VAR:2158v1]

[Comment]
blood-coagulation factor IX (148-Thr) (synthetic human isoform IB1001)
Treatment of hemophilia B
ATC code: B02BD04
Chemical structure group: DG00171
Product (DG00171): D08797<JP/US> D08794<JP> D05201<JP> D10757<JP> D10770<JP>

[Cross-references]
CAS: 1232401-60-3
PubChem: 172232494
